Pathway figure: Hemoprotein-dependent oxidation of H2S with thiosulfate and inorganic polysulfide as end products
Paper: Reactive sulfur species and their significance in health and disease. Małgorzata Iciek, et al. Biosci Rep. 2022 Sep 30;42(9):BSR20221006. PMC9484011, F6

Caption: Many molecules of H2S can bind to Fe3+ ion in heme (MetHb) forming persulfide or polysulfide chain. The persulfide can be oxidized in the presence of oxygen to thiosulfate. This pathway of H2S oxidation is important in erythrocytes that do not have mitochondria.
